iKS1317 (BioModels BIOMD0000001087): Reactions with no subsystem (part 2 of 5)
Organism: an unnamed organism
574 reactions and 365 genes.

108. 3-oxoacyl-[acyl-carrier-protein] synthase (iso-C9:0), EC 2.3.1.179
   H+ + Isoheptanoyl-ACP (iso-C7:0ACP) + Malonyl-[acyl-carrier protein] => 3-Oxoisononanoyl-[acyl-carrier protein] + acyl carrier protein + CO2  (cytoplasm)
   Genes: SCO0548 or SCO2390 or SCO1266 or SCO3248

109. 3-oxoacyl-[acyl-carrier-protein] reductase (iso-C9:0), EC 1.1.1.100
   3-Oxoisononanoyl-[acyl-carrier protein] + H+ + Nicotinamide adenine dinucleotide phosphate - reduced <=> (R)-3-Hydroxyisononanoyl-[acyl-carrier protein] + Nicotinamide adenine dinucleotide phosphate  (cytoplasm)
   Genes: fabG or fabG or SCO1346 or SCO1815 or SCI8.16 or SCO3502 or fabG or SCD31.06 or SCO6264 or SCO7266

110. 3-hydroxyacyl-[acyl-carrier-protein] dehydratase (iso-C9:0), EC 4.2.1.58
   (R)-3-Hydroxyisononanoyl-[acyl-carrier protein] => H2O + trans-isonon-2-enoyl-[acyl-carrier protein]  (cytoplasm)

111. enoyl-[acyl-carrier-protein] reductase (NADH) (iso-C9:0), EC 1.3.1.9
   H+ + Nicotinamide adenine dinucleotide - reduced + trans-isonon-2-enoyl-[acyl-carrier protein] => Isononanoyl-ACP (iso-C9:0ACP) + Nicotinamide adenine dinucleotide  (cytoplasm)
   Genes: SCO1814

112. 3-oxoacyl-[acyl-carrier-protein] synthase (iso-C11:0), EC 2.3.1.179
   H+ + Isononanoyl-ACP (iso-C9:0ACP) + Malonyl-[acyl-carrier protein] => 3-Oxoisoundecanoyl-[acyl-carrier protein] + acyl carrier protein + CO2  (cytoplasm)
   Genes: SCO0548 or SCO2390 or SCO1266 or SCO3248

113. 3-oxoacyl-[acyl-carrier-protein] reductase (iso-C11:0), EC 1.1.1.100
   3-Oxoisoundecanoyl-[acyl-carrier protein] + H+ + Nicotinamide adenine dinucleotide phosphate - reduced <=> (R)-3-Hydroxyisoundecanoyl-[acyl-carrier protein] + Nicotinamide adenine dinucleotide phosphate  (cytoplasm)
   Genes: fabG or fabG or SCO1346 or SCO1815 or SCI8.16 or SCO3502 or fabG or SCD31.06 or SCO6264 or SCO7266

114. 3-hydroxyacyl-[acyl-carrier-protein] dehydratase (iso-C11:0), EC 4.2.1.58
   (R)-3-Hydroxyisoundecanoyl-[acyl-carrier protein] => H2O + trans-isoundec-2-enoyl-[acyl-carrier protein]  (cytoplasm)

115. enoyl-[acyl-carrier-protein] reductase (NADH) (iso-C11:0), EC 1.3.1.9
   H+ + Nicotinamide adenine dinucleotide - reduced + trans-isoundec-2-enoyl-[acyl-carrier protein] => Isoundecanoyl-ACP (iso-C11:0ACP) + Nicotinamide adenine dinucleotide  (cytoplasm)
   Genes: SCO1814

116. 3-oxoacyl-[acyl-carrier-protein] synthase (iso-C13:0), EC 2.3.1.179
   H+ + Isoundecanoyl-ACP (iso-C11:0ACP) + Malonyl-[acyl-carrier protein] => 3-Oxoisotridecanoyl-[acyl-carrier protein] + acyl carrier protein + CO2  (cytoplasm)
   Genes: SCO0548 or SCO2390 or SCO1266 or SCO3248

117. 3-oxoacyl-[acyl-carrier-protein] reductase (iso-C13:0), EC 1.1.1.100
   3-Oxoisotridecanoyl-[acyl-carrier protein] + H+ + Nicotinamide adenine dinucleotide phosphate - reduced <=> (R)-3-Hydroxyisotridecanoyl-[acyl-carrier protein] + Nicotinamide adenine dinucleotide phosphate  (cytoplasm)
   Genes: fabG or fabG or SCO1346 or SCO1815 or SCI8.16 or SCO3502 or fabG or SCD31.06 or SCO6264 or SCO7266

118. 3-hydroxyacyl-[acyl-carrier-protein] dehydratase (iso-C13:0), EC 4.2.1.58
   (R)-3-Hydroxyisotridecanoyl-[acyl-carrier protein] => H2O + trans-isotridec-2-enoyl-[acyl-carrier protein]  (cytoplasm)

119. enoyl-[acyl-carrier-protein] reductase (NADH) (iso-C13:0), EC 1.3.1.9
   H+ + Nicotinamide adenine dinucleotide - reduced + trans-isotridec-2-enoyl-[acyl-carrier protein] => Isotridecanoyl-ACP (iso-C13:0ACP) + Nicotinamide adenine dinucleotide  (cytoplasm)
   Genes: SCO1814

120. 3-oxoacyl-[acyl-carrier-protein] synthase (iso-C15:0), EC 2.3.1.179
   H+ + Isotridecanoyl-ACP (iso-C13:0ACP) + Malonyl-[acyl-carrier protein] => 3-Oxoisopentadecanoyl-[acyl-carrier protein] + acyl carrier protein + CO2  (cytoplasm)
   Genes: SCO0548 or SCO2390 or SCO1266 or SCO3248

121. 3-oxoacyl-[acyl-carrier-protein] reductase (iso-C15:0), EC 1.1.1.100
   3-Oxoisopentadecanoyl-[acyl-carrier protein] + H+ + Nicotinamide adenine dinucleotide phosphate - reduced <=> (R)-3-Hydroxyisopentadecanoyl-[acyl-carrier protein] + Nicotinamide adenine dinucleotide phosphate  (cytoplasm)
   Genes: fabG or fabG or SCO1346 or SCO1815 or SCI8.16 or SCO3502 or fabG or SCD31.06 or SCO6264 or SCO7266

122. 3-hydroxyacyl-[acyl-carrier-protein] dehydratase (iso-C15:0), EC 4.2.1.58
   (R)-3-Hydroxyisopentadecanoyl-[acyl-carrier protein] => H2O + trans-isopentadec-2-enoyl-[acyl-carrier protein]  (cytoplasm)

123. enoyl-[acyl-carrier-protein] reductase (NADH) (iso-C15:0), EC 1.3.1.9
   H+ + Nicotinamide adenine dinucleotide - reduced + trans-isopentadec-2-enoyl-[acyl-carrier protein] => Isopentadecanoyl-ACP (iso-C15:0ACP) + Nicotinamide adenine dinucleotide  (cytoplasm)
   Genes: SCO1814

124. 3-oxoacyl-[acyl-carrier-protein] synthase (iso-C17:0), EC 2.3.1.179
   H+ + Isopentadecanoyl-ACP (iso-C15:0ACP) + Malonyl-[acyl-carrier protein] => 3-Oxoisoheptadecanoyl-[acyl-carrier protein] + acyl carrier protein + CO2  (cytoplasm)
   Genes: SCO0548 or SCO2390 or SCO1266 or SCO3248

125. 3-oxoacyl-[acyl-carrier-protein] reductase (iso-C17:0), EC 1.1.1.100
   3-Oxoisoheptadecanoyl-[acyl-carrier protein] + H+ + Nicotinamide adenine dinucleotide phosphate - reduced <=> (R)-3-Hydroxyisoheptadecanoyl-[acyl-carrier protein] + Nicotinamide adenine dinucleotide phosphate  (cytoplasm)
   Genes: fabG or fabG or SCO1346 or SCO1815 or SCI8.16 or SCO3502 or fabG or SCD31.06 or SCO6264 or SCO7266

126. 3-hydroxyacyl-[acyl-carrier-protein] dehydratase (iso-C17:0), EC 4.2.1.58
   (R)-3-Hydroxyisoheptadecanoyl-[acyl-carrier protein] => H2O + trans-isoheptadec-2-enoyl-[acyl-carrier protein]  (cytoplasm)

127. enoyl-[acyl-carrier-protein] reductase (NADH) (iso-C17:0), EC 1.3.1.9
   H+ + Nicotinamide adenine dinucleotide - reduced + trans-isoheptadec-2-enoyl-[acyl-carrier protein] => Isoheptadecanoyl-ACP (iso-C17:0ACP) + Nicotinamide adenine dinucleotide  (cytoplasm)
   Genes: SCO1814

128. acyl-(acyl carrier protein):phosphate acyltransferase (iso-C17:0)
   H+ + Isoheptadecanoyl-ACP (iso-C17:0ACP) + Phosphate => acyl carrier protein + Isoheptadecanoyl-phosphate (iso-C17:0)  (cytoplasm)

129. acyl-phosphate:glycerol-3-phosphate acyltransferase (iso-C17:0)
   Glycerol 3-phosphate + Isoheptadecanoyl-phosphate (iso-C17:0) => 1-isoheptadecanoyl-sn-glycerol 3-phosphate + H+ + Phosphate  (cytoplasm)

130. 1-heptadecanoyl-sn-glycerol 3-phosphate O-acyltransferase (iso-C17:0), EC 2.3.1.51
   1-isoheptadecanoyl-sn-glycerol 3-phosphate + Isoheptadecanoyl-ACP (iso-C17:0ACP) => acyl carrier protein + 1,2-diisoheptadecanoyl-sn-glycerol 3-phosphate  (cytoplasm)
   Genes: SCM10.08c or 2SCG4.01 or 2SCG1.03 or SCL24.02 or 2SCI34.12c or SC6E10.16c

131. S. coelicolor biomass objective function - with 75.7 GAM estimate
   0.004309 10-Formyltetrahydrofolate + 0.019494 1,5-Diaminopentane + 0.011698 [2Fe-2S] iron-sulfur cluster + 0.005849 [4Fe-4S] iron-sulfur cluster + 0.004431 5-Methyltetrahydrofolate + 0.001286 Adenosylcobalamin + 0.60978 L-Alanine + 0.005085 S-Adenosyl-L-methionine + 0.10195 L-Arginine + 0.18343 L-Asparagine + 0.18599 L-Aspartate + 75.8105 ATP + 0.001282 bis-molybdopterin guanine dinucleotide + 0.008349 Biotin + 0.004952 Calcium + 0.004952 Chloride + 9.8e-05 cardiolipin (tetratetradecanoyl, n-C14:0) + 6.1e-05 cardiolipin (tetrapentadecanoyl, n-C15:0) + 0.001116 cardiolipin (tetrahexadecanoyl, n-C16:0) + 0.000287 cardiolipin (tetrahexadec-9-enoyl, n-C16:1) + 0.001055 cardiolipin (ante-isotetrapentadecanoyl, ante-iso-C15:0) + 0.00097 cardiolipin (ante-isotetraheptadecanoyl, ante-iso-C17:0) + 0.000213 cardiolipin (isotetratetradecanoyl, iso-C14:0) + 0.00061 cardiolipin (isotetrapentadecanoyl, iso-C15:0) + 0.001238 cardiolipin (isotetrahexadecanoyl, iso-C16:0) + 0.000451 cardiolipin (isotetraheptadecanoyl, iso-C17:0) + 0.00266 Coenzyme A + 2.4e-05 Co2+ + 0.13226 CTP + 0.000674 Cu2+ + 0.08069 L-Cysteine + 0.016297 dATP + 0.042326 dCTP + 0.016297 dGTP + 0.042326 dTTP + 0.002592 Flavin adenine dinucleotide oxidized + 0.006388 Fe2+ + 0.007428 Fe3+ + 0.1418 L-Glutamine + 0.25085 L-Glutamate + 0.55317 Glycine + 0.154187 Glycogen + 0.003536 glycerol teichoic acid (n=25), unlinked, unsubstituted + 0.003536 glycerol teichoic acid (n=25), unlinked, D-ala substituted + 0.003536 glycerol teichoic acid (n=25), unlinked, glucose substituted + 0.10035 GTP + 71.6244 H2O + 0.002387 Heme A + 0.002427 Heme O + 0.07991 L-Histidine + 0.24831 L-Isoleucine + 0.18569 potassium + 0.13981 L-Leucine + 0.010787 Protein N6-(lipoyl)lysine + 0.0708 L-Lysine + 0.12059 L-Methionine + 0.008253 magnesium + 0.00446 5,10-Methylenetetrahydrofolate + 0.000658 Mn2+ + 7e-06 Molybdate + 0.00235 molybdopterin guanine dinucleotide + 0.00258 Menaquinol 9 + 0.004185 mycothiol (reduced) + 0.02984 two linked disacharide tetrapeptide murein units (uncrosslinked, middle of chain) + 0.030136 two disacharide linked murein units, tetrapeptide corsslinked tetrapeptide (A2pm->D-ala) (middle of chain) + 0.003066 Nicotinamide adenine dinucleotide + 0.003062 Nicotinamide adenine dinucleotide - reduced + 0.002744 Nicotinamide adenine dinucleotide phosphate + 0.00274 Nicotinamide adenine dinucleotide phosphate - reduced + 0.012379 Ammonium + 0.000307 nickel + 6.8e-05 1,2-ditetradecanoyl-sn-glycerol 3-phosphate + 4.2e-05 1,2-dipentadecanoyl-sn-glycerol 3-phosphate + 0.000778 1,2-dihexadecanoyl-sn-glycerol 3-phosphate + 0.0002 1,2-dihexadec-9-enoyl-sn-glycerol 3-phosphate + 0.000735 1,2-diante-isopentadecanoyl-sn-glycerol 3-phosphate + 0.000676 1,2-diante-isoheptadecanoyl-sn-glycerol 3-phosphate + 0.000149 1,2-diisotetradecanoyl-sn-glycerol 3-phosphate + 0.000425 1,2-diisopentadecanoyl-sn-glycerol 3-phosphate + 0.000863 1,2-diisohexadecanoyl-sn-glycerol 3-phosphate + 0.000314 1,2-diisoheptadecanoyl-sn-glycerol 3-phosphate + 0.000349 phosphatidylethanolamine (ditetradecanoyl, n-C14:0) + 0.000218 phosphatidylethanolamine (dipentadecanoyl, n-C15:0) + 0.003997 phosphatidylethanolamine (dihexadecanoyl, n-C16:0) + 0.001026 phosphatidylethanolamine (dihexadec-9enoyl, n-C16:1) + 0.003778 phosphatidylethanolamine (diante-isopentadecanoyl, ante-iso-C15:0) + 0.003472 phosphatidylethanolamine (diante-isoheptadecanoyl, ante-iso-C17:0) + 0.000764 phosphatidylethanolamine (diisotetradecanoyl, iso-C14:0) + 0.002184 phosphatidylethanolamine (diisopentadecanoyl, iso-C15:0) + 0.004433 phosphatidylethanolamine (diisohexadecanoyl, iso-C16:0) + 0.001616 phosphatidylethanolamine (diisoheptadecanoyl, iso-C17:0) + 0.13521 L-Phenylalanine + 0.003306 Protoheme + 2.7e-05 phosphatidylinositol (ditetradecanoyl, n-C14:0) + 1.7e-05 phosphatidylinositol (dipentadecanoyl, n-C15:0) + 0.00031 phosphatidylinositol (dihexadecanoyl, n-C16:0) + 8e-05 phosphatidylinositol (dihexadec-9enoyl, n-C16:1) + 0.000293 phosphatidylinositol (diante-isopentadecanoyl, ante-iso-C15:0) + 0.000269 phosphatidylinositol (diante-isoheptadecanoyl, ante-iso-C17:0) + 5.9e-05 phosphatidylinositol (diisotetradecanoyl, iso-C14:0) + 0.000169 phosphatidylinositol (diisopentadecanoyl, iso-C15:0) + 0.000344 phosphatidylinositol (diisohexadecanoyl, iso-C16:0) + 0.000125 phosphatidylinositol (diisoheptadecanoyl, iso-C17:0) + 0.37332 L-Proline + 0.022527 Putrescine + 0.008287 Pyridoxal 5'-phosphate + 0.005397 Riboflavin + 0.21339 L-Serine + 0.002236 Siroheme + 0.004126 Sulfate + 0.013699 Spermidine + 0.009842 Spermine + 0.000364 Triacylglycerol (tritetradecanoyl, n-C14:0) + 0.000227 Triacylglycerol (tripentadecanoyl, n-C15:0) + 0.00416 Triacylglycerol (trihexadecanoyl, n-C16:0) + 0.001068 Triacylglycerol (trihexadec-9-enoyl, n-C16:1) + 0.003933 Triacylglycerol (triante-isopentadecanoyl, ante-iso-C15:0) + 0.003614 Triacylglycerol (triante-isoheptadecanoyl, ante-iso-C17:0) + 0.000796 Triacylglycerol (triisotetradecanoyl, iso-C14:0) + 0.002273 Triacylglycerol (triisopentadecanoyl, iso-C15:0) + 0.004614 Triacylglycerol (triisohexadecanoyl, iso-C16:0) + 0.001682 Triacylglycerol (triisoheptadecanoyl, iso-C17:0) + 0.004581 5,6,7,8-Tetrahydrofolate + 0.00481 Thiamine diphosphate + 0.26691 L-Threonine + 0.087643 Trehalose + 0.03275 L-Tryptophan + 0.06539 L-Tyrosine + 0.083227 UDP-N-acetyl-D-glucosamine + 0.002198 Undecaprenyl diphosphate + 0.166453 UDPgalactose + 0.17554 UTP + 0.22152 L-Valine + 0.000324 Zinc => 75.7 ADP + 76.5855 H+ + 75.7 Phosphate + 0.635847 Diphosphate + 0.24968 UDP  (cytoplasm)

132. S. coelicolor biomass function with AA replaced by tRNA-AA
   0.004309 10-Formyltetrahydrofolate + 0.019494 1,5-Diaminopentane + 0.011698 [2Fe-2S] iron-sulfur cluster + 0.005849 [4Fe-4S] iron-sulfur cluster + 0.004431 5-Methyltetrahydrofolate + 0.001286 Adenosylcobalamin + 0.60978 L-Alanyl-tRNA(Ala) + 0.005085 S-Adenosyl-L-methionine + 0.10195 L-Arginyl-tRNA(Arg) + 0.18343 L-Asparaginyl-tRNA(Asn) + 0.18599 L-Aspartyl-tRNA(Asp) + 71.7349 ATP + 0.001282 bis-molybdopterin guanine dinucleotide + 0.008349 Biotin + 0.004952 Calcium + 0.004952 Chloride + 9.8e-05 cardiolipin (tetratetradecanoyl, n-C14:0) + 6.1e-05 cardiolipin (tetrapentadecanoyl, n-C15:0) + 0.001116 cardiolipin (tetrahexadecanoyl, n-C16:0) + 0.000287 cardiolipin (tetrahexadec-9-enoyl, n-C16:1) + 0.001055 cardiolipin (ante-isotetrapentadecanoyl, ante-iso-C15:0) + 0.00097 cardiolipin (ante-isotetraheptadecanoyl, ante-iso-C17:0) + 0.000213 cardiolipin (isotetratetradecanoyl, iso-C14:0) + 0.00061 cardiolipin (isotetrapentadecanoyl, iso-C15:0) + 0.001238 cardiolipin (isotetrahexadecanoyl, iso-C16:0) + 0.000451 cardiolipin (isotetraheptadecanoyl, iso-C17:0) + 0.00266 Coenzyme A + 2.4e-05 Co2+ + 0.13226 CTP + 0.000674 Cu2+ + 0.08069 L-Cysteinyl-tRNA(Cys) + 0.016297 dATP + 0.042326 dCTP + 0.016297 dGTP + 0.042326 dTTP + 0.002592 Flavin adenine dinucleotide oxidized + 0.006388 Fe2+ + 0.007428 Fe3+ + 0.1418 L-Glutaminyl-tRNA(Gln) + 0.25085 L-Glutamyl-tRNA(Glu) + 0.154187 Glycogen + 0.55317 Glycyl-tRNA(Gly) + 0.003536 glycerol teichoic acid (n=25), unlinked, unsubstituted + 0.003536 glycerol teichoic acid (n=25), unlinked, D-ala substituted + 0.003536 glycerol teichoic acid (n=25), unlinked, glucose substituted + 0.10035 GTP + 67.5489 H2O + 0.002387 Heme A + 0.002427 Heme O + 0.07991 L-Histidyl-tRNA(His) + 0.24831 L-Isoleucyl-tRNA(Ile) + 0.18569 potassium + 0.13981 L-Leucyl-tRNA(Leu) + 0.010787 Protein N6-(lipoyl)lysine + 0.0708 L-Lysine-tRNA (Lys) + 0.12059 L-Methionyl-tRNA (Met) + 0.008253 magnesium + 0.00446 5,10-Methylenetetrahydrofolate + 0.000658 Mn2+ + 7e-06 Molybdate + 0.00235 molybdopterin guanine dinucleotide + 0.00258 Menaquinol 9 + 0.004185 mycothiol (reduced) + 0.02984 two linked disacharide tetrapeptide murein units (uncrosslinked, middle of chain) + 0.030136 two disacharide linked murein units, tetrapeptide corsslinked tetrapeptide (A2pm->D-ala) (middle of chain) + 0.003066 Nicotinamide adenine dinucleotide + 0.003062 Nicotinamide adenine dinucleotide - reduced + 0.002744 Nicotinamide adenine dinucleotide phosphate + 0.00274 Nicotinamide adenine dinucleotide phosphate - reduced + 0.012379 Ammonium + 0.000307 nickel + 6.8e-05 1,2-ditetradecanoyl-sn-glycerol 3-phosphate + 4.2e-05 1,2-dipentadecanoyl-sn-glycerol 3-phosphate + 0.000778 1,2-dihexadecanoyl-sn-glycerol 3-phosphate + 0.0002 1,2-dihexadec-9-enoyl-sn-glycerol 3-phosphate + 0.000735 1,2-diante-isopentadecanoyl-sn-glycerol 3-phosphate + 0.000676 1,2-diante-isoheptadecanoyl-sn-glycerol 3-phosphate + 0.000149 1,2-diisotetradecanoyl-sn-glycerol 3-phosphate + 0.000425 1,2-diisopentadecanoyl-sn-glycerol 3-phosphate + 0.000863 1,2-diisohexadecanoyl-sn-glycerol 3-phosphate + 0.000314 1,2-diisoheptadecanoyl-sn-glycerol 3-phosphate + 0.000349 phosphatidylethanolamine (ditetradecanoyl, n-C14:0) + 0.000218 phosphatidylethanolamine (dipentadecanoyl, n-C15:0) + 0.003997 phosphatidylethanolamine (dihexadecanoyl, n-C16:0) + 0.001026 phosphatidylethanolamine (dihexadec-9enoyl, n-C16:1) + 0.003778 phosphatidylethanolamine (diante-isopentadecanoyl, ante-iso-C15:0) + 0.003472 phosphatidylethanolamine (diante-isoheptadecanoyl, ante-iso-C17:0) + 0.000764 phosphatidylethanolamine (diisotetradecanoyl, iso-C14:0) + 0.002184 phosphatidylethanolamine (diisopentadecanoyl, iso-C15:0) + 0.004433 phosphatidylethanolamine (diisohexadecanoyl, iso-C16:0) + 0.001616 phosphatidylethanolamine (diisoheptadecanoyl, iso-C17:0) + 0.003306 Protoheme + 0.13521 L-Phenylalanyl-tRNA(Phe) + 2.7e-05 phosphatidylinositol (ditetradecanoyl, n-C14:0) + 1.7e-05 phosphatidylinositol (dipentadecanoyl, n-C15:0) + 0.00031 phosphatidylinositol (dihexadecanoyl, n-C16:0) + 8e-05 phosphatidylinositol (dihexadec-9enoyl, n-C16:1) + 0.000293 phosphatidylinositol (diante-isopentadecanoyl, ante-iso-C15:0) + 0.000269 phosphatidylinositol (diante-isoheptadecanoyl, ante-iso-C17:0) + 5.9e-05 phosphatidylinositol (diisotetradecanoyl, iso-C14:0) + 0.000169 phosphatidylinositol (diisopentadecanoyl, iso-C15:0) + 0.000344 phosphatidylinositol (diisohexadecanoyl, iso-C16:0) + 0.000125 phosphatidylinositol (diisoheptadecanoyl, iso-C17:0) + 0.37332 L-Prolyl-tRNA(Pro) + 0.022527 Putrescine + 0.008287 Pyridoxal 5'-phosphate + 0.005397 Riboflavin + 0.21339 L-Seryl-tRNA(Ser) + 0.002236 Siroheme + 0.004126 Sulfate + 0.013699 Spermidine + 0.009842 Spermine + 0.000364 Triacylglycerol (tritetradecanoyl, n-C14:0) + 0.000227 Triacylglycerol (tripentadecanoyl, n-C15:0) + 0.00416 Triacylglycerol (trihexadecanoyl, n-C16:0) + 0.001068 Triacylglycerol (trihexadec-9-enoyl, n-C16:1) + 0.003933 Triacylglycerol (triante-isopentadecanoyl, ante-iso-C15:0) + 0.003614 Triacylglycerol (triante-isoheptadecanoyl, ante-iso-C17:0) + 0.000796 Triacylglycerol (triisotetradecanoyl, iso-C14:0) + 0.002273 Triacylglycerol (triisopentadecanoyl, iso-C15:0) + 0.004614 Triacylglycerol (triisohexadecanoyl, iso-C16:0) + 0.001682 Triacylglycerol (triisoheptadecanoyl, iso-C17:0) + 0.004581 5,6,7,8-Tetrahydrofolate + 0.00481 Thiamine diphosphate + 0.26691 L-Threonyl-tRNA(Thr) + 0.087643 Trehalose + 0.03275 L-Tryptophanyl-tRNA(Trp) + 0.06539 L-Tyrosyl-tRNA(Tyr) + 0.083227 UDP-N-acetyl-D-glucosamine + 0.002198 Undecaprenyl diphosphate + 0.166453 UDPgalactose + 0.17554 UTP + 0.22152 L-Valyl-tRNA(Val) + 0.000324 Zinc => 71.6244 ADP + 72.51 H+ + 71.6244 Phosphate + 0.635847 Diphosphate + 0.60978 tRNA(Ala) + 0.10195 tRNA(Arg) + 0.18343 tRNA(Asn) + 0.18599 tRNA(Asp) + 0.08069 tRNA(Cys) + 0.1418 tRNA(Gln) + 0.25085 tRNA (Glu) + 0.55317 tRNA(Gly) + 0.07991 tRNA(His) + 0.24831 tRNA(Ile) + 0.13981 tRNA(Leu) + 0.0708 tRNA(Lys) + 0.12059 tRNA(Met) + 0.13521 tRNA(Phe) + 0.37332 tRNA(Pro) + 0.21339 tRNA(Ser) + 0.26691 tRNA(Thr) + 0.03275 tRNA(Trp) + 0.06539 tRNA(Tyr) + 0.22152 tRNA(Val) + 0.24968 UDP  (cytoplasm)

133. acylphosphatase (iso-C17:0), EC 3.6.1.7
   H2O + Isoheptadecanoyl-phosphate (iso-C17:0) => 2 H+ + Isoheptadecanoate (iso-C17:0) + Phosphate  (cytoplasm)
   Genes: SC7A1.20

134. Triacylglycerol synthase (iso-C17:0), EC 2.3.1.20
   1,2-Diacyl-sn-glycerol (diisoheptadecanoyl, iso-C17:0) + Isoheptadecanoyl-ACP (iso-C17:0ACP) => acyl carrier protein + Triacylglycerol (triisoheptadecanoyl, iso-C17:0)  (cytoplasm)

135. enoyl-[acyl-carrier-protein] reductase (NADPH) (iso-C17:0), EC 1.3.1.10
   H+ + Nicotinamide adenine dinucleotide phosphate - reduced + trans-isoheptadec-2-enoyl-[acyl-carrier protein] => Isoheptadecanoyl-ACP (iso-C17:0ACP) + Nicotinamide adenine dinucleotide phosphate  (cytoplasm)
   Genes: SCO1814

136. acyl-(acyl carrier protein):phosphate acyltransferase (iso-C15:0)
   H+ + Isopentadecanoyl-ACP (iso-C15:0ACP) + Phosphate => acyl carrier protein + Isopentadecanoyl-phosphate (iso-C15:0)  (cytoplasm)

137. acyl-phosphate:glycerol-3-phosphate acyltransferase (iso-C15:0)
   Glycerol 3-phosphate + Isopentadecanoyl-phosphate (iso-C15:0) => 1-isopentadecanoyl-sn-glycerol 3-phosphate + H+ + Phosphate  (cytoplasm)

138. 1-pentadecanoyl-sn-glycerol 3-phosphate O-acyltransferase (iso-C15:0), EC 2.3.1.51
   1-isopentadecanoyl-sn-glycerol 3-phosphate + Isopentadecanoyl-ACP (iso-C15:0ACP) => acyl carrier protein + 1,2-diisopentadecanoyl-sn-glycerol 3-phosphate  (cytoplasm)
   Genes: SCM10.08c or 2SCG4.01 or 2SCG1.03 or SCL24.02 or 2SCI34.12c or SC6E10.16c

139. acylphosphatase (iso-C15:0), EC 3.6.1.7
   H2O + Isopentadecanoyl-phosphate (iso-C15:0) => 2 H+ + Isopentadecanoate (iso-C15:0) + Phosphate  (cytoplasm)
   Genes: SC7A1.20

140. Triacylglycerol synthase (iso-C15:0), EC 2.3.1.20
   1,2-Diacyl-sn-glycerol (diisopentadecanoyl, iso-C15:0) + Isopentadecanoyl-ACP (iso-C15:0ACP) => acyl carrier protein + Triacylglycerol (triisopentadecanoyl, iso-C15:0)  (cytoplasm)

141. enoyl-[acyl-carrier-protein] reductase (NADPH) (iso-C15:0), EC 1.3.1.10
   H+ + Nicotinamide adenine dinucleotide phosphate - reduced + trans-isopentadec-2-enoyl-[acyl-carrier protein] => Isopentadecanoyl-ACP (iso-C15:0ACP) + Nicotinamide adenine dinucleotide phosphate  (cytoplasm)
   Genes: SCO1814

142. enoyl-[acyl-carrier-protein] reductase (NADPH) (iso-C13:0), EC 1.3.1.10
   H+ + Nicotinamide adenine dinucleotide phosphate - reduced + trans-isotridec-2-enoyl-[acyl-carrier protein] => Isotridecanoyl-ACP (iso-C13:0ACP) + Nicotinamide adenine dinucleotide phosphate  (cytoplasm)
   Genes: SCO1814

143. enoyl-[acyl-carrier-protein] reductase (NADPH) (iso-C11:0), EC 1.3.1.10
   H+ + Nicotinamide adenine dinucleotide phosphate - reduced + trans-isoundec-2-enoyl-[acyl-carrier protein] => Isoundecanoyl-ACP (iso-C11:0ACP) + Nicotinamide adenine dinucleotide phosphate  (cytoplasm)
   Genes: SCO1814

144. enoyl-[acyl-carrier-protein] reductase (NADPH) (iso-C9:0), EC 1.3.1.10
   H+ + Nicotinamide adenine dinucleotide phosphate - reduced + trans-isonon-2-enoyl-[acyl-carrier protein] => Isononanoyl-ACP (iso-C9:0ACP) + Nicotinamide adenine dinucleotide phosphate  (cytoplasm)
   Genes: SCO1814

145. enoyl-[acyl-carrier-protein] reductase (NADPH) (iso-C7:0), EC 1.3.1.10
   H+ + Nicotinamide adenine dinucleotide phosphate - reduced + trans-isohep-2-enoyl-[acyl-carrier protein] => Isoheptanoyl-ACP (iso-C7:0ACP) + Nicotinamide adenine dinucleotide phosphate  (cytoplasm)
   Genes: SCO1814

146. acyl-phosphate:glycerol-3-phosphate acyltransferase (iso-C18:0)
   Glycerol 3-phosphate + Isooctadecanoyl-phosphate (n-C18:0) => 1-isooctadecanoyl-sn-glycerol 3-phosphate + H+ + Phosphate  (cytoplasm)

147. 1-octadecanoyl-sn-glycerol 3-phosphate O-acyltransferase (iso-C18:0), EC 2.3.1.51
   1-isooctadecanoyl-sn-glycerol 3-phosphate + Isooctadecanoyl-ACP (iso-C18:0ACP) => acyl carrier protein + 1,2-diisooctadecanoyl-sn-glycerol 3-phosphate  (cytoplasm)
   Genes: SCM10.08c or 2SCG4.01 or 2SCG1.03 or SCL24.02 or 2SCI34.12c or SC6E10.16c

148. acylphosphatase (iso-C18:0), EC 3.6.1.7
   H2O + Isooctadecanoyl-phosphate (n-C18:0) => 2 H+ + Isooctadecanoate (n-C18:0) + Phosphate  (cytoplasm)
   Genes: SC7A1.20

149. Triacylglycerol synthase (iso-C18:0), EC 2.3.1.20
   1,2-Diacyl-sn-glycerol (diisooctadecanoyl, iso-C18:0) + Isooctadecanoyl-ACP (iso-C18:0ACP) => acyl carrier protein + Triacylglycerol (triisooctadecanoyl, iso-C18:0)  (cytoplasm)

150. enoyl-[acyl-carrier-protein] reductase (NADPH) (iso-C18:0), EC 1.3.1.10
   H+ + Nicotinamide adenine dinucleotide phosphate - reduced + trans-isooctadec-2-enoyl-[acyl-carrier protein] => Isooctadecanoyl-ACP (iso-C18:0ACP) + Nicotinamide adenine dinucleotide phosphate  (cytoplasm)
   Genes: SCO1814

151. acyl-(acyl carrier protein):phosphate acyltransferase (iso-C16:0)
   H+ + Isopalmitoyl-ACP (iso-C16:0ACP) + Phosphate => acyl carrier protein + Isohexadecanoyl-phosphate (n-C16:0)  (cytoplasm)

152. acyl-phosphate:glycerol-3-phosphate acyltransferase (iso-C16:0)
   Glycerol 3-phosphate + Isohexadecanoyl-phosphate (n-C16:0) => 1-isohexadecanoyl-sn-glycerol 3-phosphate + H+ + Phosphate  (cytoplasm)

153. 1-hexadecanoyl-sn-glycerol 3-phosphate O-acyltransferase (iso-C16:0), EC 2.3.1.51
   1-isohexadecanoyl-sn-glycerol 3-phosphate + Isopalmitoyl-ACP (iso-C16:0ACP) => acyl carrier protein + 1,2-diisohexadecanoyl-sn-glycerol 3-phosphate  (cytoplasm)
   Genes: SCM10.08c or 2SCG4.01 or 2SCG1.03 or SCL24.02 or 2SCI34.12c or SC6E10.16c

154. acylphosphatase (iso-C16:0), EC 3.6.1.7
   H2O + Isohexadecanoyl-phosphate (n-C16:0) => 2 H+ + Isohexadecanoate (n-C16:0) + Phosphate  (cytoplasm)
   Genes: SC7A1.20

155. Triacylglycerol synthase (iso-C16:0), EC 2.3.1.20
   1,2-Diacyl-sn-glycerol (diisohexadecanoyl, iso-C16:0) + Isopalmitoyl-ACP (iso-C16:0ACP) => acyl carrier protein + Triacylglycerol (triisohexadecanoyl, iso-C16:0)  (cytoplasm)

156. enoyl-[acyl-carrier-protein] reductase (NADPH) (iso-C16:0), EC 1.3.1.10
   H+ + Nicotinamide adenine dinucleotide phosphate - reduced + trans-isohexadec-2-enoyl-[acyl-carrier protein] => Isopalmitoyl-ACP (iso-C16:0ACP) + Nicotinamide adenine dinucleotide phosphate  (cytoplasm)
   Genes: SCO1814

157. acyl-(acyl carrier protein):phosphate acyltransferase (iso-C14:0)
   H+ + Isomyristoyl-ACP (iso-C14:0ACP) + Phosphate => acyl carrier protein + Isotetradecanoyl-phosphate (iso-C14:0)  (cytoplasm)

158. acyl-phosphate:glycerol-3-phosphate acyltransferase (iso-C14:0)
   Glycerol 3-phosphate + Isotetradecanoyl-phosphate (iso-C14:0) => 1-isotetradecanoyl-sn-glycerol 3-phosphate + H+ + Phosphate  (cytoplasm)

159. 1-tetradecanoyl-sn-glycerol 3-phosphate O-acyltransferase (iso-C14:0), EC 2.3.1.51
   1-isotetradecanoyl-sn-glycerol 3-phosphate + Isomyristoyl-ACP (iso-C14:0ACP) => acyl carrier protein + 1,2-diisotetradecanoyl-sn-glycerol 3-phosphate  (cytoplasm)
   Genes: SCM10.08c or 2SCG4.01 or 2SCG1.03 or SCL24.02 or 2SCI34.12c or SC6E10.16c

160. acylphosphatase (iso-C14:0), EC 3.6.1.7
   H2O + Isotetradecanoyl-phosphate (iso-C14:0) => 2 H+ + Isotetradecanoate (iso-C14:0) + Phosphate  (cytoplasm)
   Genes: SC7A1.20

161. Triacylglycerol synthase (iso-C14:0), EC 2.3.1.20
   1,2-Diacyl-sn-glycerol (diisotetradecanoyl, iso-C14:0) + Isomyristoyl-ACP (iso-C14:0ACP) => acyl carrier protein + Triacylglycerol (triisotetradecanoyl, iso-C14:0)  (cytoplasm)

162. enoyl-[acyl-carrier-protein] reductase (NADPH) (iso-C14:0), EC 1.3.1.10
   H+ + Nicotinamide adenine dinucleotide phosphate - reduced + trans-isoetradec-2-enoyl-[acyl-carrier protein] => Isomyristoyl-ACP (iso-C14:0ACP) + Nicotinamide adenine dinucleotide phosphate  (cytoplasm)
   Genes: SCO1814

163. enoyl-[acyl-carrier-protein] reductase (NADPH) (iso-C12:0), EC 1.3.1.10
   H+ + Nicotinamide adenine dinucleotide phosphate - reduced + trans-isododec-2-enoyl-[acyl-carrier protein] => Isododecanoyl-ACP (iso-C12:0ACP) + Nicotinamide adenine dinucleotide phosphate  (cytoplasm)
   Genes: SCO1814

164. enoyl-[acyl-carrier-protein] reductase (NADPH) (iso-C10:0), EC 1.3.1.10
   H+ + Nicotinamide adenine dinucleotide phosphate - reduced + trans-isodec-2-enoyl-[acyl-carrier protein] => Isodecanoyl-ACP (iso-C10:0ACP) + Nicotinamide adenine dinucleotide phosphate  (cytoplasm)
   Genes: SCO1814

165. enoyl-[acyl-carrier-protein] reductase (NADPH) (iso-C8:0), EC 1.3.1.10
   H+ + Nicotinamide adenine dinucleotide phosphate - reduced + trans-isooct-2-enoyl-[acyl-carrier protein] => Isooctanoyl-ACP (iso-C8:0ACP) + Nicotinamide adenine dinucleotide phosphate  (cytoplasm)
   Genes: SCO1814

166. enoyl-[acyl-carrier-protein] reductase (NADPH) (iso-C6:0), EC 1.3.1.10
   H+ + Nicotinamide adenine dinucleotide phosphate - reduced + trans-isohex-2-enoyl-[acyl-carrier protein] => Isohexanoyl-ACP (iso-C6:0ACP) + Nicotinamide adenine dinucleotide phosphate  (cytoplasm)
   Genes: SCO1814

167. germicidine synthase (germicidin A)
   3-Oxoisohexanoyl-[acyl-carrier protein] + (2S)-ethylmalonyl-CoA + H+ => acyl carrier protein + CO2 + Coenzyme A + germicidin A  (cytoplasm)
   Genes: SC2H12.20c

168. germicidine synthase (germicidin D)
   3-Oxoisohexanoyl-[acyl-carrier protein] + H+ + (S)-Methylmalonyl-CoA => acyl carrier protein + CO2 + Coenzyme A + germicidin D  (cytoplasm)
   Genes: SC2H12.20c

169. acyl-phosphate:glycerol-3-phosphate acyltransferase (ante-iso-C17:0)
   Ante-isoheptadecanoyl-phosphate (ante-iso-C17:0) + Glycerol 3-phosphate => 1-ante-isoheptadecanoyl-sn-glycerol 3-phosphate + H+ + Phosphate  (cytoplasm)

170. 1-heptadecanoyl-sn-glycerol 3-phosphate O-acyltransferase (ante-iso-C17:0), EC 2.3.1.51
   1-ante-isoheptadecanoyl-sn-glycerol 3-phosphate + Ante-isoheptadecanoyl-ACP (ante-iso-C17:0ACP) => acyl carrier protein + 1,2-diante-isoheptadecanoyl-sn-glycerol 3-phosphate  (cytoplasm)
   Genes: SCM10.08c or 2SCG4.01 or 2SCG1.03 or SCL24.02 or 2SCI34.12c or SC6E10.16c

171. acylphosphatase (ante-iso-C17:0), EC 3.6.1.7
   Ante-isoheptadecanoyl-phosphate (ante-iso-C17:0) + H2O => Ante-isoheptadecanoate (ante-iso-C17:0) + 2 H+ + Phosphate  (cytoplasm)
   Genes: SC7A1.20

172. Triacylglycerol synthase (ante-iso-C17:0), EC 2.3.1.20
   1,2-Diacyl-sn-glycerol (diante-isoheptadecanoyl, ante-iso-C17:0) + Ante-isoheptadecanoyl-ACP (ante-iso-C17:0ACP) => acyl carrier protein + Triacylglycerol (triante-isoheptadecanoyl, ante-iso-C17:0)  (cytoplasm)

173. enoyl-[acyl-carrier-protein] reductase (NADPH) (ante-iso-C17:0), EC 1.3.1.10
   H+ + Nicotinamide adenine dinucleotide phosphate - reduced + trans-ante-isoheptadec-2-enoyl-[acyl-carrier protein] => Ante-isoheptadecanoyl-ACP (ante-iso-C17:0ACP) + Nicotinamide adenine dinucleotide phosphate  (cytoplasm)
   Genes: SCO1814